TRNA modification in Brucella melitensis biotype 2 (strain ATCC 23457)

Class: tRNA modification

Member: tRNA-cytidine(32) 2-sulfurtransferase, gene ttcA (BMEA_A0870), UniProt C0RIG5, EC 2.8.1.-
  cytidine(32) in tRNA + S-sulfanyl-L-cysteinyl-[cysteine desulfurase] + AH2 + ATP => 2-thiocytidine(32) in tRNA + L-cysteinyl-[cysteine desulfurase] + A + AMP + diphosphate + H(+) [RHEA:57048]
  Cofactors: Mg(2+), [4Fe-4S] cluster
  Location: Cytoplasm
  Function: Catalyzes the ATP-dependent 2-thiolation of cytidine in position 32 of tRNA, to form 2-thiocytidine (s(2)C32). The sulfur atoms are provided by the cysteine/cysteine desulfurase (IscS) system.
  Evidence for the pathway: by sequence model
